MNXR203641: reaction in the MetaNetX namespace

Reaction: alpha-L-fucose + a beta-D-galactosyl-(1->3)-N-acetyl-alpha-D-galactosaminyl derivative = an alpha-L-Fuc-(1->2)-beta-D-Gal-(1->3)-beta-D-GlcNAc derivative + H2O
Not balanced or not checked.
Compounds:
- alpha-L-fucose (MNXM1364298; chebi:42548), C6H12O5, charge 0, SMILES C[C@@H]1O[C@@H](O)[C@@H](O)[C@H](O)[C@@H]1O
- a beta-D-galactosyl-(1->3)-N-acetyl-alpha-D-galactosaminyl derivative (MNXM730668; chebi:133470), C14H24NO11*, charge 0, SMILES [*]O[C@H]1O[C@H](CO)[C@H](O)[C@H](O[C@@H]2O[C@H](CO)[C@H](O)[C@H](O)[C@H]2O)[C@H]1NC(C)=O
- an alpha-L-Fuc-(1->2)-beta-D-Gal-(1->3)-beta-D-GlcNAc derivative (MNXM163303; chebi:133509), C20H34NO15*, charge 0, SMILES [*]O[C@@H]1O[C@H](CO)[C@@H](O)[C@H](O[C@@H]2O[C@H](CO)[C@H](O)[C@H](O)[C@H]2O[C@@H]2O[C@@H](C)[C@@H](O)[C@@H](O)[C@@H]2O)[C@H]1NC(C)=O
- H2O (WATER; mnx:WATER), H2O, charge 0, SMILES [H]O[H]

The same reaction in each source database:
- Rhea 82811: an alpha-L-Fuc-(1->2)-beta-D-Gal-(1->3)-beta-D-GlcNAc derivative + H2O = a beta-D-galactosyl-(1->3)-N-acetyl-alpha-D-galactosaminyl derivative + L-fucose
